(2)-5,6,7,8,4'-pentamethoxyflavanone
Homo sapiens, Comparative Toxicogenomics Database, MeSH C450643

(2)-5,6,7,8,4'-pentamethoxyflavanone results in decreased expression of protein:
- BCL2, BID, CDC25C (PMID 19450678)

(2)-5,6,7,8,4'-pentamethoxyflavanone results in increased cleavage of protein:
- CASP3, CASP8, CASP9 (PMID 19450678)

(2)-5,6,7,8,4'-pentamethoxyflavanone results in increased expression of mRNA:
- BAX (PMID 19450678)

(2)-5,6,7,8,4'-pentamethoxyflavanone results in increased expression of protein:
- BAX (PMID 19450678)

(2)-5,6,7,8,4'-pentamethoxyflavanone results in decreased expression of mRNA:
- BCL2 (PMID 19450678)
